Pentose phosphate pathway in Shewanella woodyi (strain ATCC 51908 / MS32)

Class: Carbohydrate degradation

Sub-pathway: D-ribose 5-phosphate from D-ribulose 5-phosphate (non-oxidative stage)
Step 1 of 1: Ribose-5-phosphate isomerase A, gene rpiA (Swoo_0955), UniProt B1KFT2, EC 5.3.1.6
  aldehydo-D-ribose 5-phosphate = D-ribulose 5-phosphate [RHEA:14657]
  Function: Catalyzes the reversible conversion of ribose-5-phosphate to ribulose 5-phosphate.
  Evidence for the pathway: by sequence model

Sub-pathway: D-glyceraldehyde 3-phosphate and beta-D-fructose 6-phosphate from D-ribose 5-phosphate and D-xylulose 5-phosphate (non-oxidative stage)
Step 2 of 3: Transaldolase, gene tal (Swoo_1280), UniProt B1KIS4, EC 2.2.1.2
  D-sedoheptulose 7-phosphate + D-glyceraldehyde 3-phosphate = D-erythrose 4-phosphate + beta-D-fructose 6-phosphate [RHEA:17053]
  Location: Cytoplasm
  Evidence for the pathway: by sequence model
